LRRC49
Organism: Homo sapiens

Complexes listed under this subunit:
Tubulin polyglutamylase complex: TTLL1, TPGS2, TPGS1, LRRC49, NICN1 [Compleat, ComplexPortal; PMID 17499049, 35357568, 14755292, 34782749, 15890843]